Data on one enzyme class from the literature (BRENDA)
Reaction: acetyl-CoA + imidazole = CoA + N-Acetylimidazole

Natural substrates and products:
- acetyl-CoA + imidazole -> CoA + N-acetylimidazole; Clostridium kluyveri [Kinsky 1960]

Substrates and products:
- no naturally occurring compound tested can replace imidazole; Clostridium kluyveri [Kinsky 1960]
- propanoyl-CoA + imidazole -> CoA + N-propanoylimidazole; Clostridium kluyveri [Kinsky 1960]

Specific activity:
- 5.02 µmol/min/mg; Clostridium kluyveri [Kinsky 1960]

Enzyme: EC 2.3.1.2: imidazole N-acetyltransferase.
Class: Transferases > Acyltransferases > Transferring groups other than aminoacyl groups
Synonyms: acetyltransferase, imidazole, imidazole acetylase, imidazole acetyltransferase
Protein:
- not detected in other sources; Clostridium kluyveri [Kinsky 1960]

References:
[Kinsky 1960] Kinsky, S.C. Assay, purification, and properties of imidazole acetylase (1960), J. Biol. Chem., 235, 94-98.